CD52
Organism: Homo sapiens
Identifier: P31358
Protein name: CAMPATH-1 antigen

Regulation collected from pathway and interaction resources:
NKX2-2 (Homeobox protein Nkx-2.2) induces transcription of CD52 [ExTRI, GEREDB, NTNU.Curated; PMID 19735946]
SATB1 (DNA-binding protein SATB1) induces transcription of CD52 [SIGNOR; PMID 17343824]

Intercellular roles and location: adhesion, cell adhesion, cell surface, cell surface ligand, extracellular, intracellular, ligand, peripheral, plasma membrane, receptor, transmembrane, transmembrane predicted